Organism: Clostridium botulinum (strain Hall / ATCC 3502 / NCTC 13319 / Type A)

Member: 5-deoxyribose 1-phosphate isomerase, gene drdI (CBO1268), UniProt A5I1A6, EC 5.3.1.-
  5-deoxy-alpha-D-ribose 1-phosphate => 5-deoxy-D-ribulose 1-phosphate [RHEA:61296]
  Function: Catalyzes the isomerization of 5-deoxy-alpha-D-ribose 1-phosphate to 5-deoxy-D-ribulose 1-phosphate, as part of a 5-deoxyribose salvage pathway that recycles this toxic radical SAM enzyme by-product to mainstream metabolites.
  Evidence for the pathway: by sequence model

Pathway: Carbohydrate degradation in Clostridium botulinum (strain Hall / ATCC 3502 / NCTC 13319 / Type A).
